Serotonin and melatonin biosynthesis (Dmel)
Organism: Drosophila melanogaster
Type: Gene Ontology causal activity model
There is a paralog of Trhn, Hn that can catalyse the reaction (may act in the periphery)

Activities:
1. tryptophan 5-monooxygenase activity, enabled by Trhn [direct assay: PMID 15822093]
   L-tryptophan zwitterion => 5-hydroxy-L-tryptophan zwitterion [PMID 15822093]
   occurs in: cytosol [GO_REF:0000024]
   part of: serotonin biosynthetic process [PMID 17376153]

2. 5-hydroxy-L-tryptophan decarboxylase activity, enabled by Ddc [direct assay: PMID 33107224]
   5-hydroxy-L-tryptophan zwitterion => serotonin(1+) [PMID 33107224]
   occurs in: cytosol
   part of: serotonin biosynthetic process [PMID 6133219]

3. aralkylamine N-acetyltransferase activity, enabled by speck [direct assay: PMID 25406072]
   serotonin(1+) => N-acetylserotonin [PMID 25406072]
   occurs in: cytosol
   part of: melatonin biosynthetic process [GO_REF:0000024]

4. acetylserotonin O-methyltransferase activity, enabled by protein
   N-acetylserotonin => melatonin
   occurs in: cytosol
   part of: melatonin biosynthetic process

Gene products: Ddc, Trhn, speck